Regulation of erythropoiesis enabled by epoa Drer
GO-CAM causal activity model. Organism: Danio rerio.

Activities:
1. activity of epoa [mutant phenotype: PMID 38450920]
   is causally upstream of or within regulation of primitive erythrocyte differentiation [mutant phenotype: PMID 38450920]

Gene products: epoa